Reaction: ATP + L-Glutamate + 5,6,7,8-Tetrahydrofolate <-> ADP + Phosphate + Tetrahydrofolyl-[Glu](2) (SABIO-RK)